# Rolitetracycline nitrate
KEGG compound C12933

Properties:
Formula: (C27H33N3O8)2. 2HNO3. 3H2O
Exact mass: 1234.4765
Mol weight: 1235.204

Comment:
Same as: D01486

Cross-references:
CAS: 26657-13-6
PubChem: 583322
ChEBI: 32105
NIKKAJI: J231.366I
